Equation: [(1->3)-alpha-D-glucosyl](n) + phosphate = [(1->3)-alpha-D-glucosyl](n-1) + beta-D-glucose 1-phosphate
Left side:
- [(1->3)-alpha-D-glucosyl](n): POLYMER:11150; formula H2O(C6H10O5)n, charge (0)(0)n; polymer of CHEBI:28100
- phosphate [hydrogenphosphate]: CHEBI:43474; formula HO4P, charge -2; SMILES O=P([O-])([O-])O
Right side:
- [(1->3)-alpha-D-glucosyl](n-1): POLYMER:15227; formula H2O(C6H10O5)n-1, charge (0)(0)n-1; polymer of CHEBI:28100
- beta-D-glucose 1-phosphate [β-D-glucose 1-phosphate(2−)]: CHEBI:57684; formula C6H11O9P, charge -2; SMILES O=P([O-])([O-])O[C@@H]1O[C@H](CO)[C@@H](O)[C@H](O)[C@H]1O
Status: approved, chemically balanced.

Enzyme classification: EC 2.4.1.334, 1,3-alpha-oligoglucan phosphorylase
Cross-references: MetaCyc RXN-15697
Comment: Published in: "Characterization of two phosphorylases for alpha-1,3-oligoglucans from Clostridium phytofermentans." Nihira, T., Nishimoto, M., Nakai, H., Ohtsubo, K., and Kitaoka, M. J. Appl. Glycosci., 61, (2014) 59-66.
Rhea entry RHEA:12328.
